ModelSEED biochemistry: compounds

18S-rRNA-N6-dimethyladenine1779-1780 (cpd21843): formula C24H30N10O16P3R2, charge -3; SMILES *OP(=O)([O-])OC[C@H]1O[C@@H](n2cnc3c(N(C)C)ncnc32)[C@H](O)[C@@H]1OP(=O)([O-])OC[C@H]1O[C@@H](n2cnc3c(N(C)C)ncnc32)[C@H](O)[C@@H]1OP(=O)([O-])O*; synonyms an 18S rRNA N6-dimethyladenine1779/N6-dimethyladenine1780; an N6-dimethyladenine1779/N6-dimethyladenine1780 in 18S rRNA; MetaCyc 18S-rRNA-N6-dimethyladenine1779-1780; reaction: 4 S-Adenosyl-L-methionine + 18S-rRNA-adenine1779-adenine1780 <=> 4 S-Adenosyl-homocysteine + 4 H+ + 18S-rRNA-N6-dimethyladenine1779-1780 (rxn22007)
18S-rRNA-adenine1779-adenine1780 (cpd21844): formula C20H22N10O16P3R2, charge -3; SMILES *OP(=O)([O-])OC[C@H]1O[C@@H](n2cnc3c(N)ncnc32)[C@H](O)[C@@H]1OP(=O)([O-])OC[C@H]1O[C@@H](n2cnc3c(N)ncnc32)[C@H](O)[C@@H]1OP(=O)([O-])O*; synonyms an 18S rRNA adenine1779/adenine1780; an adenine1779/adenine1780 in 18S rRNA; MetaCyc 18S-rRNA-adenine1779-adenine1780; reaction: 4 S-Adenosyl-L-methionine + 18S-rRNA-adenine1779-adenine1780 <=> 4 S-Adenosyl-homocysteine + 4 H+ + 18S-rRNA-N6-dimethyladenine1779-1780 (rxn22007)
18S-rRNA-pseudouridine-1191 (cpd21845): formula C9H10N2O12P2R2, charge -2; SMILES *OP(=O)([O-])OC[C@H]1O[C@@H](c2c[nH]c(=O)[nH]c2=O)[C@H](O)[C@@H]1OP(=O)([O-])O*; synonyms a pseudouridine 1191 in 18S rRNA; a pseudouridine1191 in 18S rRNA; an 18S rRNA containing pseudouridine at position 1191; an 18S rRNA pseudouridine 1191; an 18S rRNA pseudouridine1191; MetaCyc 18S-rRNA-pseudouridine-1191; reaction: S-Adenosyl-L-methionine + 18S-rRNA-pseudouridine-1191 <=> S-Adenosyl-homocysteine + H+ + 18S-rRNA-N1-methylpseudouridine-1191 (rxn23586)
2-Hydroxy-4-(1-oxo-1,3-dihydro-2H-inden-2-ylidene) but-2-enoic acid (cpd21846): formula C13H9O4, charge -1, mass 230.0; SMILES O=C([O-])/C(O)=C/C=C1/Cc2ccccc2C1=O; InChIKey MZXLUQGYWMMWCS-WFMPKDELSA-M; synonyms 2-hydroxy-4-(1-oxo-1,3-dihydro-2H-inden-2-ylidene) but-2-enoate; MetaCyc 1OXO2YLIDENE
2'-(5''-phosphoribosyl)-3'-dephospho-CoA (cpd21850): formula C29H45N8O21P3R2S, charge -2, mass 885.0; SMILES *[NH2+][C@@H](COP(=O)([O-])OC[C@H]1O[C@H](O[C@@H]2[C@H](O)[C@@H](COP(=O)([O-])OP(=O)([O-])OCC(C)(C)[C@@H](O)C(=O)NCCC(=O)NCCS)O[C@H]2n2cnc3c(N)ncnc32)[C@H](O)[C@@H]1O)C(*)=O; synonyms 2-5-phosphoribosyl-3-dephospho-CoA; O-[2'-(5-phosphoribosyl)-3'-dephospho-CoA]-L-serine residue; MetaCyc 2-5-PHOSPHORIBOSYL-3-DEPHOSPHO-COA; ChEBI 82683
2-(alpha-lactyl)-TPP (cpd21852): formula C15H20N4O10P2S, charge -2, mass 512.0; SMILES Cc1ncc(C[n+]2c(CC(O)C(=O)[O-])sc(CCOP(=O)([O-])OP(=O)([O-])O)c2C)c(N)n1; InChIKey PBCKWCANTYUPCE-UHFFFAOYSA-L; synonyms 2-(alpha-lactyl)-ThPP; 2-(alpha-lactyl)-thiamine diphosphate; 2-(alpha-lactyl)-thiamine-pyrophosphate; MetaCyc 2-ALPHA-LACTYL-THPP
2-amino-4-oxo-6-(erythro-1',2',3'-trihydroxyprolyl)-7,8-dihydroxypteridine triphosphate (cpd21854): formula C9H14N5O15P3, charge -4, mass 529.0; SMILES Nc1nc2c(c(=O)[nH]1)NC(C(O)C(O)COP(=O)([O-])OP(=O)([O-])OP(=O)([O-])[O-])C(O)N2O; InChIKey LANZWJSPZAYYNO-UHFFFAOYSA-J; MetaCyc 2-AMINO-ETCETERA-TRIPHOSPHATE
2-Alpha-Mannosyl-Heteroglycans (cpd21857): synonyms 2-(alpha-D-mannosyl)-heteroglycan; MetaCyc 2-Alpha-Mannosyl-Heteroglycans; reaction: GDP-mannose + Heteroglycans <=> GDP + 2-Alpha-Mannosyl-Heteroglycans (rxn17603)
2-Aminobutyrate (cpd21858): formula C4H9NO2, charge 0, mass 103.0; SMILES CCC([NH3+])C(=O)[O-]; InChIKey QWCKQJZIFLGMSD-UHFFFAOYSA-N; synonyms 2-amino-n-butyric acid; 2-aminobutanoate; 2-aminobutanoic acid; D,L-alpha-amino-N-butyric acid; MetaCyc 2-Aminobutyrate; reaction: H+ + 2-Oxobutyrate + Aminated-Amine-Donors <=> 2-Aminobutyrate + Deaminated-Amine-Donors (rxn26139)
2-aminoethylbromide (cpd21860): formula C2H7BrN, charge 1, mass 124.0; SMILES [NH3+]CCBr; InChIKey IZQAUUVBKYXMET-UHFFFAOYSA-O; synonyms 2-bromo-ethanamine,; 2-bromo-ethylamine; 2-bromoethanamide; 2-bromoethylamine; beta-bromoethylamine; MetaCyc 2-BROMOETHYLAMINE
2-bromoporphobilinogen (cpd21861): formula C10H12BrN2O4, charge -1, mass 305.0; SMILES [NH3+]Cc1[nH]c(Br)c(CCC(=O)[O-])c1CC(=O)[O-]; InChIKey KBACDURQNLFTOL-UHFFFAOYSA-M; MetaCyc 2-BROMOPORPHOBILINOGEN
2-carboxymuconate (cpd21862): formula C7H3O6, charge -3, mass 186.0; SMILES O=C([O-])/C=C/C=C(C(=O)[O-])C(=O)[O-]; InChIKey SLUDRBHRUDRZJZ-HNQUOIGGSA-K; MetaCyc 2-CARBOXYMUCONATE; reaction: O2 + 2,3-Dihydroxybenzoate => 2 H+ + 2-carboxymuconate (rxn26033)
2-chloroethanamine (cpd21863): formula C2H7ClN, charge 1, mass 79.0; SMILES [NH3+]CCCl; InChIKey VKPPFDPXZWFDFA-UHFFFAOYSA-O; synonyms 2-chloroethylamine; ethanamine, 2-chloro-; MetaCyc 2-CHLOROETHYLAMINE
2-deoxyglucose-6-phosphate (cpd21864): formula C6H11O8P, charge -2, mass 246.0; SMILES O=CC[C@@H](O)[C@H](O)[C@H](O)COP(=O)([O-])[O-]; InChIKey MBPFNOMGYSRGQZ-PBXRRBTRSA-L; synonyms 2-deoxyglucose 6-phosphate; MetaCyc 2-DEOXYGLUCOSE-6-PHOSPHATE
2-Deoxy-D-Ribosyl-Base (cpd21866): formula C5H9O3R, charge 0; SMILES *C1C[C@H](O)[C@@H](CO)O1; MetaCyc 2-Deoxy-D-Ribosyl-Base
2-hydroxysuccinamate (cpd21874): formula C4H6NO4, charge -1, mass 133.0; SMILES NC(=O)CC(O)C(=O)[O-]; InChIKey RTTYFXMXRFYCHM-UHFFFAOYSA-M; MetaCyc 2-HYDROXYSUCCINAMATE; reaction: 2-Oxosuccinamate + Donor-H2 <=> 2-hydroxysuccinamate + Acceptor (rxn24176)
2-Hydroxy-carboxylates (cpd21876): formula C2H3O3R, charge 0; SMILES *C(=O)C(O)O; MetaCyc 2-Hydroxy-carboxylates; reaction: H2O + 2-hydroxyacyl-glutathiones <=> GSH + 2-Hydroxy-carboxylates (rxn24519)
2-methoxy-estradiol-17b (cpd21880): formula C19H26O3, charge 0, mass 302.0; SMILES COc1cc2c(cc1O)CCC1C2CC[C@@]2(C)C1CC[C@@H]2O; InChIKey CQOQDQWUFQDJMK-WRWXEFHESA-N; synonyms 2-methoxyestradiol; MetaCyc 2-METHOXY-ESTRADIOL-17B
2-methoxyethanol (cpd21881): formula C3H8O2, charge 0, mass 76.0; SMILES COCCO; InChIKey XNWFRZJHXBZDAG-UHFFFAOYSA-N; synonyms ethanol, 2-methoxy-; ethylene glycol monomethyl ether; methyl cellosolve; MetaCyc 2-METHOXYETHANOL
2-methoxyethanamine (cpd21882): formula C3H10NO, charge 1, mass 75.0; SMILES COCC[NH3+]; InChIKey ASUDFOJKTJLAIK-UHFFFAOYSA-O; synonyms 2-methoxyethylamine; MetaCyc 2-METHOXYETHYLAMINE
(S)-(+)-2-Amino-3-hydroxy-2-methylpropionic acid (cpd21883): formula C4H9NO3, charge 0, mass 119.0; SMILES CC([NH3+])(CO)C(=O)[O-]; InChIKey CDUUKBXTEOFITR-BYPYZUCNSA-N; synonyms (2S)-2-azaniumyl-3-hydroxy-2-methylpropanoate; (S)-(+)-2-amino-3-hydroxy-2-methylpropionate; (S)-2-methylserine zwitterion; (S)-alpha-MeSer zwitterion; 2-methyl-L-serine; alpha-methyl-L-serine zwitterion; MetaCyc 2-METHYL-L-SERINE; ChEBI 149759; reaction: (S)-(+)-2-Amino-3-hydroxy-2-methylpropionic acid <=> L-Alanine + Formaldehyde (rxn55619)
2-methylthio-N-6-isopentyl adenosine-37 tRNA (cpd21884): formula C11H14N5RS, charge 0; SMILES *n1cnc2c(NCC=C(C)C)nc(SC)nc21; MetaCyc 2-METHYLTHIO-N-6-ISOPENTYL-ADENOSINE-37-; reaction: 2 S-Adenosyl-L-methionine + N-6-isopentyl adenosine-37 tRNA + Sulfurated-Sulfur-Acceptors <=> S-Adenosyl-homocysteine + L-Methionine + H+ + 5'-Deoxyadenosine + 2-methylthio-N-6-isopentyl adenosine-37 tRNA + Unsulfurated-Sulfur-Acceptors (rxn26095)
2-NUCLEOTIDYLGENTAMICIN (cpd21887): formula C22H34N2O11PR8, charge 1; SMILES *C[C@H]1O[C@H](O[C@H]2[C@H](OP(=O)([O-])OC[C@H]3O[C@@H](*)[C@H](*)[C@@H]3O)[C@@H](O[C@H]3OC[C@@H](*)[C@H](*)[C@H]3O)[C@H]([NH3+])C[C@@H]2[NH3+])[C@H](*)[C@@H](*)[C@@H]1*; synonyms a 2''-nucleotidylgentamicin; a 2-nucleotidylgentamicin; MetaCyc 2-NUCLEOTIDYLGENTAMICIN; reaction: Gentamycins + Nucleoside-Triphosphates <=> PPi + H+ + 2-NUCLEOTIDYLGENTAMICIN (rxn17710)
2-O-MeCyt32-or-2-O-MeGuan-34-tRNAs (cpd21888): MetaCyc 2-O-MeCyt32-or-2-O-MeGuan-34-tRNAs; reaction: S-Adenosyl-L-methionine + cytidine-32-or-guanosine-34-tRNAs <=> S-Adenosyl-homocysteine + 2-O-MeCyt32-or-2-O-MeGuan-34-tRNAs (rxn22203)
2-O-MeCytidine4-tRNAGLY-GCC (cpd21889): formula C10H13N3O11P2R2, charge -2; SMILES *OP(=O)([O-])OC[C@H]1O[C@@H](n2ccc(N)nc2=O)[C@H](OC)[C@@H]1OP(=O)([O-])O*; synonyms a 2'-O-methylcytidine4 in tRNAGly (GCC); MetaCyc 2-O-MeCytidine4-tRNAGLY-GCC; reaction: S-Adenosyl-L-methionine + Cytidine4-tRNAGly-GCC <=> S-Adenosyl-homocysteine + H+ + 2-O-MeCytidine4-tRNAGLY-GCC (rxn22938)
2-O-Methylcytidine-32-tRNAs (cpd21891): formula C10H13N3O11P2R2, charge -2; SMILES *OP(=O)([O-])OC[C@H]1O[C@@H](n2ccc(N)nc2=O)[C@H](OC)[C@@H]1OP(=O)([O-])O*; synonyms a 2'-O-methylcytidine32 in tRNA; MetaCyc 2-O-Methylcytidine-32-tRNAs; reaction: S-Adenosyl-L-methionine + Cytidine-32-tRNAs <=> S-Adenosyl-homocysteine + H+ + 2-O-Methylcytidine-32-tRNAs (rxn22201)
2-O-Methylcytidine-34-tRNAs (cpd21892): formula C10H13N3O11P2R2, charge -2; SMILES *OP(=O)([O-])OC[C@H]1O[C@@H](n2ccc(N)nc2=O)[C@H](OC)[C@@H]1OP(=O)([O-])O*; synonyms a 2'-O-methylcytidine34 in tRNA; MetaCyc 2-O-Methylcytidine-34-tRNAs; reaction: S-Adenosyl-L-methionine + Cytidine-34-tRNAs <=> S-Adenosyl-homocysteine + H+ + 2-O-Methylcytidine-34-tRNAs (rxn22199)
2-O-Methylguanosine18 (cpd21893): formula C11H13N5O11P2R2, charge -2; SMILES *OP(=O)([O-])OC[C@H]1O[C@@H](n2cnc3c(=O)[nH]c(N)nc32)[C@H](OC)[C@@H]1OP(=O)([O-])O*; synonyms a 2'-O-methylguanosine18 in tRNA; MetaCyc 2-O-Methylguanosine18; reaction: S-Adenosyl-L-methionine + tRNA-guanosine18 <=> S-Adenosyl-homocysteine + H+ + 2-O-Methylguanosine18 (rxn17420)
2-O-Methyluridine32-tRNA (cpd21894): formula C10H12N2O12P2R2, charge -2; SMILES *OP(=O)([O-])OC[C@H]1O[C@@H](n2ccc(=O)[nH]c2=O)[C@H](OC)[C@@H]1OP(=O)([O-])O*; synonyms 2'-O-methyluridine-containing rRNA; 23S rRNA containing 2'-O-methyluridine; a 2'-O-methyluridine in 21S rRNA; a 2'-O-methyluridine in 23S rRNA; a 2'-O-methyluridine in tRNA; a 2'-O-methyluridine32 in tRNA; a tRNA containing 2'-O-methyluridine; MetaCyc 2-O-Methyluridine-Containing-rRNAs, 2-O-Methyluridine32-tRNA, 2primeO-MethylU-Containing-23SrRNAs; reaction: S-Adenosyl-L-methionine + Uridine32-in-tRNA <=> S-Adenosyl-homocysteine + H+ + 2-O-Methyluridine32-tRNA (rxn22202)
2-O-Methyluridine44-tRNASer (cpd21895): formula C10H12N2O12P2R2, charge -2; SMILES *OP(=O)([O-])OC[C@H]1O[C@@H](n2ccc(=O)[nH]c2=O)[C@H](OC)[C@@H]1OP(=O)([O-])O*; synonyms a 2'-O-methyluridine44  in tRNAser; MetaCyc 2-O-Methyluridine44-tRNASer; reaction: S-Adenosyl-L-methionine + Uridine44-in-tRNA-Ser <=> S-Adenosyl-homocysteine + H+ + 2-O-Methyluridine44-tRNASer (rxn22828)
2-O-acetyl-Rhamnogalacturns (cpd21896): formula C28H38O23R2, charge -2; SMILES *O[C@@H]1O[C@@H](C)[C@H](O)[C@@H](O)[C@H]1O[C@H]1O[C@H](C(=O)[O-])[C@H](O[C@@H]2O[C@@H](C)[C@H](O)[C@@H](O)[C@H]2O[C@H]2O[C@H](C(=O)[O-])[C@H](O*)[C@H](O)[C@H]2OC(C)=O)[C@H](O)[C@H]1OC(C)=O; synonyms a 2-O-acetylated rhamnogalacturonan I; MetaCyc 2-O-acetyl-Rhamnogalacturns; reaction: H2O + 2-O-acetyl-Rhamnogalacturns <=> Acetate + Rhamnogalacturonans-I (rxn22387)
2-O-methylcytidine-56-tRNAs (cpd21897): formula C10H13N3O11P2R2, charge -2; SMILES *OP(=O)([O-])OC[C@H]1O[C@@H](n2ccc(N)nc2=O)[C@H](OC)[C@@H]1OP(=O)([O-])O*; synonyms a 2'-O-methylcytidine56 in tRNA; MetaCyc 2-O-methylcytidine-56-tRNAs; reaction: S-Adenosyl-L-methionine + Cytidine-56-tRNAs <=> S-Adenosyl-homocysteine + H+ + 2-O-methylcytidine-56-tRNAs (rxn22204)
2-O-methyluridine2479-in-23S-rRNA (cpd21898): formula C10H12N2O12P2R2, charge -2; SMILES *OP(=O)([O-])OC[C@H]1O[C@@H](n2ccc(=O)[nH]c2=O)[C@H](OC)[C@@H]1OP(=O)([O-])O*; synonyms 2'-O-methyluridine(2479) in 23S rRNA; a 2'-O-methyluridine2479 in 23S rRNA; MetaCyc 2-O-methyluridine2479-in-23S-rRNA; reaction: S-Adenosyl-L-methionine + Uridine2479-in-23S-rRNA <=> S-Adenosyl-homocysteine + H+ + 2-O-methyluridine2479-in-23S-rRNA (rxn22634)
2-OXINDOLE-3-ACETYL-HEXOSE (cpd21901): formula C16H19NO8, charge 0, mass 353.0; SMILES O=C(CC1C(=O)Nc2ccccc21)O[C@@H]1OC(CO)C(O)C(O)C1O; InChIKey MLVJTFNIARPUAO-NTFJDHGLSA-N; synonyms a 2-oxindole-3-acetyl-hexose; MetaCyc 2-OXINDOLE-3-ACETYL-HEXOSE; reaction: 2-indolinone-3-acetate => 2-OXINDOLE-3-ACETYL-HEXOSE (rxn23847)